Candidate Homo sapiens genes, from OCR of the figure and alias matching: FAS, TNF, ARG1, STAT6

Caption: (A) AM in a homoeostatic state mainly depends upon oxidative phosphorylation (OXPHOS) for their metabolic needs. (B) Following exposure of AM to DAMPs or PAMPS, the majority of their pyruvate is converted into lactate. As a result, the TCA cycle is inhibited which leads to the accumulation of citrate and succinate. Citrate facilitates fatty acids synthesis (FAS) and succinate promotes stabilization of HIF-1α; both then enter the nucleus and stimulate the expression of glycolytic genes and proinflammatory mediators. This also leads to decreased OXPHOS and increased ROS generation, which drives AM toward the M1 pro-inflammatory phenotype. Enhanced pentose phosphate pathway (PPP) results into increased NADPH leading to the nitric oxide (NO·) production, which further inhibits OXPHOS. (C) Following stimulation by IL-4 and IL-13, AM pyruvate is converted into acetyl-CoA and enters the TCA cycle, which results in increased OXPHOS. Enhanced fatty acid oxidation (FAO) also upregulate OXPHOS leading to increased arginase1 (ARG1) and nuclear translocation of PPARγ/STAT6 which promotes tissue repair.(687, 688) Figure created with a licensed version of Biorender.com
Paper: The Cell with Many Faces: Lung Macrophage Plasticity and Function in Response to Environmental and Pathogenic Insults. Shubham Dubey, et al. Physiol Rev. 2026 Jul 01;106(3). PMC13134451, F4
Pathway figure: Metabolic rewiring of macrophage activation and function:
